Txnrd1 (MGI:MGI:1354175)
GO-CAM causal activity model. Organism: Mus musculus.

Annotated activities:
- Txnrd1 acts causally upstream of or within mesoderm formation [PMID 17697936]
- Txnrd1 acts causally upstream of or within cell population proliferation (occurs in embryo) [PMID 15713651]
- Txnrd1 acts causally upstream of or within gastrulation [PMID 17697936]
- Txnrd1 has thioredoxin-disulfide reductase (NADPH) activity [PMID 11259642]
Other statements:
- Txnrd1 (located in cytoplasm) [PMID 10721726]
- Txnrd1 (located in cytosol) [PMID 11259642]
- Txnrd1 (located in mitochondrion) [PMID 18614015]
- Txnrd1 (located in nucleus) [PMID 10721726]